Automatic matches of the figure's words to Homo sapiens gene names (unchecked): GSK3B, RHOA, FOXM1, CDH1, CTNNB1
Automatic matches of the figure's words to Mus musculus gene names (unchecked): Gsk3b, Rhoa, Smad4, Foxm1, Cdh1, Nfe2l2, Ctnnb1

Caption: Irradiation induces TGF-β expression. Ligand binding to TGF-β activates type II TGF-β receptor serine/threonine kinases. TGF-β stimulation results in the induction of Smad proteins, which are transcription factors that also induce other transcription factors, including Slug, Snail, Scatter, lymphoid enhancing factor-1, and β-catenin. FoxM1 binds to and increases the promoter activity of the Snail1 gene. NRF2 binding to a Smad Binding Element (SBE) suppresses TGF-β target gene expression. TGF-β1 also activates non-Smad-mediated signaling pathways, which are associated with occludin at tight junctions, to phosphorylate Par6. Phosphorylated Par6 recruits Smurf1, resulting in the ubiquitination and degradation of RhoA, which is responsible for stress fiber formation and the maintenance of apical-basal polarity and junctional stability. Radiation activates the MEK/ERK signaling pathway by increasing ROS generation. Activated ERK1/2 phosphorylates GSK3β, resulting in its inactivation and leading to the disassociation of GSK3β and Snail. Unbound Snail then migrates to the nucleus and represses E-cadherin, leading to a mesenchymal-like phenotypic change.
Paper: Molecular Mechanisms and Treatment of Radiation-Induced Lung Fibrosis. Nian-Hua Ding, et al. Curr Drug Targets. ;14(11):1347-1356. PMC4156316, F2
Pathway figure: Molecular Mechanisms and Treatment of Radiation-Induced Lung Fibrosis
